GBA2: pathway-derived functional interactions
Reactome functional interaction network. Organism: Homo sapiens.

- GBA2 is acted on by [expression control] GATA2.